# C1x-C2x:*-*:C1x+C1y-C2x+C1y; C1x-C2x:*-*:C1x+O2x-C2x+O2x
KEGG reaction class RC03162 (atom-type changes at the reaction centre, the different atoms and the matched atoms)

Substrate-product pairs:
* Versicolorin B / Versicolorin A

Reactions:
* Versicolorin B + Oxygen + NADPH + H+ <=> Versicolorin A + NADP+ + 2 H2O (R10479)

Pathways:
* Aflatoxin biosynthesis (rn00254)
* Metabolic pathways (rn01100)
* Biosynthesis of secondary metabolites (rn01110)

Orthologs:
* versicolorin B desaturase [EC:1.14.-.-] (K24439)
